Transport systems of one family in the Transporter Classification Database (Holins).

Putative holin, Gp64 od 41 aas and 1 TMS.
  Example: Gp64 of Listeria phage A118 [Firmicute phage]
  Protein: Q9T156 - Gp64 - Listeria phage A118 - 1 TMS

Putative holin, Gp60 of 41 aas and 1 TMS.
  Example: Gp60 of Listeria phage A500 [Firmicute phage]
  Protein: A8ASP9 - Gp60 - Listeria phage A500 - 1 TMS

Putative holin of 41 aas and 1 TMS
  Example: Putative holin of Listeria monocytogenes [Firmicutes]
  Protein: B8DB81 - Conserved domain protein - Listeria monocytogenes serotype 4a (strain HCC23) - 1 TMS

This is The Putative Listeria Phage Holin (LP-Hol) Family (TC 1.E.51).